MNXR149235: R05511

Reaction: H(+) + trans-2-chloro-4-carboxymethylenebut-2-en-1,4-olide + H2O = 2-chloromaleylacetic acid
Mass and charge balanced.
Compounds:
- H(+) (MNXM1; mnx:PROTON), H, charge 1, SMILES [H+]
- trans-2-chloro-4-carboxymethylenebut-2-en-1,4-olide (MNXM732938; chebi:57891), C6H2ClO4, charge -1, SMILES O=C([O-])/C=C1/C=C(Cl)C(=O)O1
- H2O (WATER; mnx:WATER), H2O, charge 0, SMILES [H]O[H]
- 2-chloromaleylacetic acid (MNXM34930; chebi:28489), C6H5ClO5, charge 0, SMILES O=C(O)CC(=O)/C=C(/Cl)C(=O)O
EC numbers: 3.1.1.45 (carboxymethylenebutenolidase)

The same reaction in each source database:
- MetaCyc RXN-9857: 2-chloro-cis-dienelactone + H2O => H+ + 2-chloromaleylacetate
- ModelSEED rxn03801 (R05511): H2O + cis-2-Chlorodienelactone = H+ + 2-Chloromaleylacetate
